Reaction: CMP (MNXM1103302) + Phosphatidylserine (Ecoli) (MNXM91692) = CDP-diacylglycerol (MNXM732256) + L-serine (MNXM737787)
Not balanced or not checked.
Compounds:
- CMP (MNXM1103302; chebi:60377), C9H12N3O8P, charge -2, SMILES NC1=NC(=O)N([C@@H]2O[C@H](COP(=O)([O-])[O-])[C@@H](O)[C@H]2O)C=C1
- Phosphatidylserine (Ecoli) (MNXM91692; biggM:ps_EC)
- CDP-diacylglycerol (MNXM732256; seedM:cpd11427), C14H17N3O15P2*2, charge -2, SMILES [*]C(=O)OC[C@H](COP(=O)([O-])OP(=O)([O-])OC[C@H]1O[C@@H](N2C=CC(N)=NC2=O)[C@H](O)[C@@H]1O)OC([*])=O
- L-serine (MNXM737787; chebi:33384), C3H7NO3, charge 0, SMILES [NH3+][C@@H](CO)C(=O)[O-]

The same reaction in each source database:
- ModelSEED: L-Serine + CDP-diacylglycerol = CMP + H+ + phosphatidylserine (Ecoli)

Names: Phosphatidylserine syntase (Ecoli); PSSA_EC; CDP-diacylglycerol--serine O-phosphatidyltransferase
EC numbers: 2.7.8.8 (CDP-diacylglycerol--serine O-phosphatidyltransferase)
Source identifiers: ModelSEED rxn10111
MetaNetX MNXR136190
